EC 2.7.1.108: dolichol kinase

Reaction catalysed:
- a di-trans,poly-cis-dolichol + CTP = a di-trans,poly-cis-dolichyl phosphate + CDP + H(+)
Class: Transferases (EC 2.-.-.-) > Transferring phosphorus-containing groups (EC 2.7.-.-) > Phosphotransferases with an alcohol group as acceptor (EC 2.7.1.-)
Rhea reactions: a di-trans,poly-cis-dolichol + CTP = a di-trans,poly-cis-dolichyl phosphate + CDP + H(+) (RHEA:13133)
Pathways recorded on its proteins:
- Protein modification; protein glycosylation (5)

Swiss-Prot proteins (6 in 6 organisms):
- Arabidopsis thaliana (Mouse-ear cress): EVN (F4J4C8)
- Bos taurus (Bovine): DOLK (Q58CR4)
- Homo sapiens (Human): DOLK (Q9UPQ8)
- Mus musculus (Mouse): Dolk (Q8R2Y3)
- Saccharomyces cerevisiae (strain ATCC 204508 / S288c) (Baker's yeast): SEC59 (P20048)
- Schizosaccharomyces pombe (strain 972 / ATCC 24843) (Fission yeast): sec59 (Q9Y7T6)
